3-(2-carboxypiperazin-4-yl)propyl-1-phosphonic acid
organism not stated, Comparative Toxicogenomics Database, MeSH C050592

Interactions in context:
- 3-(2-carboxypiperazin-4-yl)propyl-1-phosphonic acid binds to and results in decreased activity of [GRIN2A protein binds to GRIN1 protein] (PMID 14718249)
- 3-(2-carboxypiperazin-4-yl)propyl-1-phosphonic acid binds to and results in decreased activity of [GRIN2B protein binds to GRIN1 protein] (PMID 14718249)
- 3-(2-carboxypiperazin-4-yl)propyl-1-phosphonic acid binds to and results in decreased activity of [GRIN2C protein binds to GRIN1 protein] (PMID 14718249)
- 3-(2-carboxypiperazin-4-yl)propyl-1-phosphonic acid binds to and results in decreased activity of [GRIN2D protein binds to GRIN1 protein] (PMID 14718249)
